An enzyme

## Reaction
  (-)-bursehernin + [reduced NADPH---hemoprotein reductase] + O2 = (-)-5'-demethylyatein + [oxidized NADPH---hemoprotein reductase] + H2O

## Reactions in KEGG
  Bursehernin + [Reduced NADPH---hemoprotein reductase] + Oxygen <=> (-)-5'-Demethylyatein + [Oxidized NADPH---hemoprotein reductase] + H2O (R11211)

## Substrates
  (-)-bursehernin; [reduced NADPH---hemoprotein reductase]; O2

## Products
  (-)-5'-demethylyatein; [oxidized NADPH---hemoprotein reductase]; H2O

## Pathways
  Biosynthesis of various plant secondary metabolites (map00999)
  Metabolic pathways (map01100)
  Biosynthesis of secondary metabolites (map01110)

Name of this enzyme: bursehernin 5'-monooxygenase
EC 1.14.14.131
Class: Oxidoreductases > Acting on paired donors, with incorporation or reduction of molecular oxygen > With reduced flavin or flavoprotein as one donor, and incorporation of one atom of oxygen into the other donor
Systematic name: (-)-bursehernin,[reduced NADPH---hemoprotein reductase]:oxygen oxidoreductase (5'-hydroxylating)
Also called: CYP71CU1 (gene name); bursehernin 5'-hydroxylase

## Comment
  A cytochrome P-450 (heme-thiolate) protein characterized from the plant Sinopodophyllum hexandrum. The enzyme is involved in the biosynthetic pathway of podophyllotoxin, a non-alkaloid toxin lignan whose derivatives are important anticancer drugs.

## Orthologs
  bursehernin 5'-monooxygenase (CYP71CU1, K21205)

## History
  EC 1.14.14.131 created 2016 as EC 1.14.13.213, transferred 2018 to EC 1.14.14.131

## References
  Lau W and Sattely ES. Six enzymes from mayapple that complete the biosynthetic pathway to the etoposide aglycone. Science 349:1224-8 (2015) PMID:26359402
